New Insights into the Phylogeny and Molecular Classification of Nicotinamide Mononucleotide Deamidases
New Insights into the Phylogeny and Molecular Classification of Nicotinamide Mononucleotide Deamidases. Guiomar Sánchez-Carrón, et al. PLoS One. 2013;8(12):e82705. PMC3855486, F1

The routes known to be functional across diverse bacterial species are shown by solid lines. Preiss-Handler pathway is shadowed. Dashed and hollow arrows relate to uptake and de novo NaMN synthesis, respectively. Blue arrow corresponds to nicotinamidase activity (PncA), Red arrow corresponds to nicotinamide mononucleotide deamidase activity (PncC) and green arrow corresponds to NAD+-dependent DNA ligase. Enzymes are indicated as the acronym used to identify the corresponding gene locus: NadA, quinolinate synthetase; NadB, L-aspartate oxidase; NadC, quinolinate phosphoribosyl transferase; NadD, NaMN adenylyltransferase; NadE, NAD synthetase; NadM, NMN adenyltransferase; NadRC, NmR kinase; NadRN, NMN adenylyltransferase; NadV, Nm phosphoribosyltransferase; PncA, Nam deamidase; PncB, Na phosphoribosyltransferase; PncC, nicotinamide mononucleotide deamidase; PncU, nucleoside permease. The gene name of the enzymes existing in O. iheyensis is highlighted in brown. Abbreviations: NAD, nicotinamide adenine dinucleotide; IA, α-iminosuccinate; Qa, quinolonic acid; Asp, aspartate; Trp, tryptophan; NAM, nicotinamide; NA: nicotinic acid; NMN, nicotinic acid mononucleotide; NaAD, nicotinic acid adenine dinucleotide; NmR, nicotinamide riboside; DNA, deoxyribonucleic acid.
